Pathway figure: Simplified scheme of the DAF-16 signalling pathway in C
Paper: Caenorhabditis elegans as Model System in Pharmacology and Toxicology: Effects of Flavonoids on Redox-Sensitive Signalling Pathways and Ageing. Karoline Koch, et al. ScientificWorldJournal. 2014;2014:920398. PMC4032668, F3
Text mining of the figure suggests these Homo sapiens genes: AKT2, AKT1, SGK1, SOD3, CAT

Caption: Simplified scheme of the DAF-16 signalling pathway in C. elegans representing molecular targets for modulation by flavonoids.
